cobalamin-dependent methionine synthase (Methionine synthase, metH, UniProt P13009)

Organism: Escherichia coli K-12
EC: 2.1.1.13

Reactions catalysed:
Homocysteine + N5-methyl--tetrahydropteroyl tri-L-glutamate => Tetrahydropteroyltri-L-glutamate + L-Methionine

Function:
Involved in methionine synthase activity. Catalyzes the transfer of a methyl group from methyl- cobalamin to homocysteine, yielding enzyme-bound cob(I)alamin and methionine. Subsequently, remethylates the cofactor using methyltetrahydrofolate.